L-isoleucine biosynthesis in Brucella canis (strain ATCC 23365 / NCTC 10854 / RM-666)

Class: Amino-acid biosynthesis

Sub-pathway: L-isoleucine from 2-oxobutanoate
Step 2 of 4: Ketol-acid reductoisomerase (NADP(+)), gene ilvC (BCAN_A1411), UniProt A9M637, EC 1.1.1.86
  (2R)-2,3-dihydroxy-3-methylbutanoate + NADP(+) = (2S)-2-acetolactate + NADPH + H(+) [RHEA:22068]
  (2R,3R)-2,3-dihydroxy-3-methylpentanoate + NADP(+) = (S)-2-ethyl-2-hydroxy-3-oxobutanoate + NADPH + H(+) [RHEA:13493]
  Cofactors: Mg(2+)
  Function: Involved in the biosynthesis of branched-chain amino acids (BCAA). Catalyzes an alkyl-migration followed by a ketol-acid reduction of (S)-2-acetolactate (S2AL) to yield (R)-2,3-dihydroxy-isovalerate. In the isomerase reaction, S2AL is rearranged via a Mg-dependent methyl migration to produce 3-hydroxy-3-methyl-2-ketobutyrate (HMKB). In the reductase reaction, this 2-ketoacid undergoes a metal-dependent reduction by NADPH to yield (R)-2,3-dihydroxy-isovalerate.
  Evidence for the pathway: by sequence model
Step 3 of 4: Dihydroxy-acid dehydratase, gene ilvD (BCAN_A0102), UniProt A9M6V2, EC 4.2.1.9
  (2R)-2,3-dihydroxy-3-methylbutanoate => 3-methyl-2-oxobutanoate + H2O [RHEA:24809]
  (2R,3R)-2,3-dihydroxy-3-methylpentanoate => (S)-3-methyl-2-oxopentanoate + H2O [RHEA:27694]
  Cofactors: [2Fe-2S] cluster, Mg(2+)
  Evidence for the pathway: by sequence model
